Migrating D-loop model of recombination
The homologous recombination system of Ustilago maydis. William K. Holloman, et al. Fungal Genet Biol. ;45(Suppl 1):S31-S39. PMC2583931, F1

Migrating D-loop model of recombination. After DSB formation the ends are processed to reveal protruding 3′ single-stranded tails. One tail invades a homologous duplex to form a D-loop that migrates concomitant with DNA synthesis. With collapse of the D-loop as shown on the left side, the newly synthesized strand may anneal with the complementary protruding single-stranded tail on the other side of the break. Further fill-in synthesis will result in a non-crossover product. If the D-loop is captured by the protruding strand from the other side of the DSB, as shown on the right side, it may be processed to form an intermediate with one or possibly two Holliday junctions. Resolution of the Holliday junction by nicking the top and bottom strands will yield crossover products, while nicking the two inner strands will yield non-crossover products. The U. maydis gene products that serve in recombination are shown on the right side of the diagram at the approximate step in the pathway where they are thought to function.

Possible Homo sapiens genes, matched automatically to the figure's text: SPO11, MRE11, EXO1, RAD50, RAD51, RAD52, MSH5, MSH4, MLH1, MUS81, FBH1, SRS2
